Organism: Mus musculus

Receptors in cell-cell communication lists:
Acvr1 (Activin receptor type-1): listed by Baccin 2020, Cain 2020, CellTalkDB, ConnectomeDB2025, Ding 2016, LIANA mouse consensus, NicheNet v1, OmniPath ligrecextra, Skelly 2018; inferred from the human pair; stimulation; Cytokine; secreted ligand; curators' verdict: correct; PMID 17293449, 28977600, 8006002
Acvr2a (Activin receptor type-2A): listed by Baccin 2020, Cain 2020, CellTalkDB, ConnectomeDB2025, Ding 2016, NicheNet v1, OmniPath ligrecextra, Skelly 2018, Yuzwa 2016; stimulation; Cytokine; secreted ligand; curators' verdict: correct; PMID 24337809, 18326817, 21702718, 9748228, 20959140, 25938661, 17295905, 10880444, 16672363, 17483092, 18070108
Acvr2b (Activin receptor type-2B): listed by Baccin 2020, Cain 2020, CellTalkDB, ConnectomeDB2025, Ding 2016, NicheNet v1, OmniPath ligrecextra, Skelly 2018, Yuzwa 2016; stimulation; Cytokine; secreted ligand; curators' verdict: correct; PMID 20385559, 21702718, 9748228, 15064755, 17295905, 28977600, 16446785, 23331499, 18988627, 24337809
Bmpr1a (Bone morphogenetic protein receptor type-1A): listed by Baccin 2020, Cain 2020, CellTalkDB, ConnectomeDB2025, Ding 2016, NicheNet v1, OmniPath ligrecextra, Skelly 2018, Yuzwa 2016; stimulation; Cytokine; secreted ligand; curators' verdict: correct; PMID 10712517, 19211807, 10692589, 10881198, 15064755, 19735544, 19956691, 21702718, 9748228, 11263668, 12700180, 21054789, 10880444, 16672363, 19804412, 17145710, 17483092, 20860622, 25938661, 26330344, 17295905, 18937504, 18160401, 15621726, 18070108
Bmpr1b (Bone morphogenetic protein receptor type-1B): listed by Baccin 2020, Cain 2020, CellTalkDB, ConnectomeDB2025, Ding 2016, NicheNet v1, OmniPath ligrecextra, Skelly 2018, Yuzwa 2016; stimulation; Cytokine; secreted ligand; curators' verdict: not expressed; PMID 10712517, 19735544, 19956691, 21702718, 7811286, 9748228, 9872992, 12700180, 19229295, 15064755, 18070108
Bmpr2 (Bone morphogenetic protein receptor type-2): listed by Baccin 2020, Cain 2020, CellTalkDB, ConnectomeDB2025, Ding 2016, NicheNet v1, OmniPath ligrecextra, Skelly 2018, Yuzwa 2016; inferred from the human pair; stimulation; Cytokine; secreted ligand; curators' verdict: correct; PMID 10712517, 10880444, 21702718, 7791754, 18342887, 10880440, 11263668, 17295905, 16446785, 25938661, 23180781, 23331499, 24337809
Eng (Endoglin): listed by Baccin 2020, Cain 2020, ConnectomeDB2025, LIANA mouse consensus, NicheNet v1, OmniPath ligrecextra, Skelly 2018, Yuzwa 2016; inferred from the human pair; predicted; Cytokine; secreted ligand; curators' verdict: correct; PMID 9872992
Hjv (Hemojuvelin): listed by Cain 2020, CellTalkDB, ConnectomeDB2025, OmniPath ligrecextra, Skelly 2018; inferred from the human pair; PMID 18997172, 18287331, 23029472, 18335997, 25938661
Rgmb (Repulsive guidance molecule B): listed by ConnectomeDB2025, LIANA mouse consensus, NicheNet v1; inferred from the human pair; predicted; PMID 15671031, 23029472
Bmpr1a+Bmpr2: listed by CellChatDB v2, LIANA mouse consensus; BMP signalling; secreted signaling; KEGG: mmu04350; PMID 26893264
Bmpr1b+Bmpr2: listed by CellChatDB v2, LIANA mouse consensus; BMP signalling; secreted signaling; KEGG: mmu04350; PMID 26893264
Hfe2: listed by Baccin 2020, NicheNet v1; predicted; Cytokine; secreted ligand; curators' verdict: not expressed
Rgma (Repulsive guidance molecule A): listed by ConnectomeDB2025, NicheNet v1; inferred from the human pair; predicted; PMID 23029472
Actr2 (Actin-related protein 2): listed by LIANA mouse consensus
Acvr2a+Bmpr1a: listed by LIANA mouse consensus
Acvr2a+Bmpr1b: listed by LIANA mouse consensus
Acvr2b+Bmpr1a: listed by LIANA mouse consensus
Acvr2b+Bmpr1b: listed by LIANA mouse consensus
Acvrl1 (Activin receptor type-1-like): listed by OmniPath ligrecextra; stimulation
Bmpr1a+Acvr2a: listed by CellChatDB v2; BMP signalling; secreted signaling; KEGG: mmu04350; PMID 26893264
Bmpr1a+Acvr2b: listed by CellChatDB v2; BMP signalling; secreted signaling; KEGG: mmu04350; PMID 26893264
Bmpr1b+Acvr2a: listed by CellChatDB v2; BMP signalling; secreted signaling; KEGG: mmu04350; PMID 26893264
Bmpr1b+Acvr2b: listed by CellChatDB v2; BMP signalling; secreted signaling; KEGG: mmu04350; PMID 26893264
Fgfr1 (Fibroblast growth factor receptor 1): listed by NicheNet v1; predicted
Fgfr2 (Fibroblast growth factor receptor 2): listed by NicheNet v1; predicted
Fgfr3 (Fibroblast growth factor receptor 3): listed by NicheNet v1; predicted
Fgfr4 (Fibroblast growth factor receptor 4): listed by NicheNet v1; predicted
Gpc1 (Glypican-1): listed by LIANA mouse consensus
Neo1 (Neogenin): listed by NicheNet v1; predicted
Smo (Protein smoothened): listed by LIANA mouse consensus
Tgfbr3 (Transforming growth factor beta receptor type 3): listed by CellTalkDB; PMID 22237159

Ligand: Bmp2
Protein name: Bone morphogenetic protein 2